UMP biosynthesis via de novo pathway in Dehalococcoides mccartyi (strain CBDB1)

Class: Pyrimidine metabolism

Sub-pathway: (S)-dihydroorotate from bicarbonate
Step 2 of 3: Aspartate carbamoyltransferase catalytic subunit, gene pyrB (cbdbA1113), UniProt Q3ZY97, EC 2.1.3.2
  carbamoyl phosphate + L-aspartate = N-carbamoyl-L-aspartate + phosphate + H(+) [RHEA:20013]
  Evidence for the pathway: by sequence model

Sub-pathway: UMP from orotate
Step 2 of 2: Orotidine 5'-phosphate decarboxylase, gene pyrF (cbdbA14), UniProt Q3ZWB0, EC 4.1.1.23
  orotidine 5'-phosphate + H(+) = UMP + CO2 [RHEA:11596]
  Evidence for the pathway: by sequence model
